Rag1: innate immunity interactions
Curated in InnateDB. Organism: Mus musculus.

- Rag1 physically interacts with Nfkb1 (physical interaction; Rag1 dna). chromatin immunoprecipitation assays, immature B cell, bone marrow, PMID 15845455
- Rel physically interacts with Rag1 (physical interaction; Rag1 dna). chromatin immunoprecipitation assays, immature B cell, bone marrow, PMID 15845455
- Rela physically interacts with Rag1 (physical interaction; Rag1 dna). chromatin immunoprecipitation assays, immature B cell, bone marrow, PMID 15845455